chebulagic acid Metabolism 1550463482 1563965617 (PW122545)

Organism: Homo sapiens
Category: Signaling

Proteins
5'-nucleotidase (NT5E, P21589)

Compounds and other labels in the diagram
AraC Binding Site; DNA-directed RNA polymerase omega protein; tRNA(Ala)